Ortholog: formaldehyde dismutase / methanol dehydrogenase
KEGG ortholog K17067
Symbol: mdo
EC: 1.2.98.1, 1.1.99.37

[Reactions catalysed]
- 2 Formaldehyde + H2O <=> Formate + Methanol (R00614)

[Pathways]
- Chloroalkane and chloroalkene degradation (map00625)
- Methane metabolism (map00680)
- Metabolic pathways (map01100)
- Microbial metabolism in diverse environments (map01120)
- Carbon metabolism (map01200)

[Functional classification]
- Enzymes > 1. Oxidoreductases > 1.1  Acting on the CH-OH group of donors > 1.1.99  With unknown physiological acceptors > 1.1.99.37  methanol dehydrogenase (nicotinoprotein)
- Enzymes > 1. Oxidoreductases > 1.2  Acting on the aldehyde or oxo group of donors > 1.2.98  With other, known, physiological acceptors > 1.2.98.1  formaldehyde dismutase

[Cross-references]
- COG: COG1454
- GO: 0047895

[References]
- Park H et al. Identification and functional characterization of a gene for the methanol : N,N'-dimethyl-4-nitrosoaniline oxidoreductase from Mycobacterium sp. strain JC1 (DSM 3803). Microbiology 156:463-71 (2010) doi:10.1099/mic.0.034124-0
